TEMPO
Bos taurus, Comparative Toxicogenomics Database, MeSH C003959

Interactions in context:
- [1,6-diaminohexane binds to TEMPO] inhibits the reaction [MPO protein results in increased chemical synthesis of Hypochlorous Acid] (PMID 34085520)
- [ethylenediamine binds to TEMPO] inhibits the reaction [MPO protein results in increased chemical synthesis of Hypochlorous Acid] (PMID 34085520)
- [ethylenediamine binds to TEMPO] inhibits the reaction [MPO protein results in increased degradation of Hydrogen Peroxide] (PMID 34085520)
- [Putrescine binds to TEMPO] inhibits the reaction [MPO protein results in increased chemical synthesis of Hypochlorous Acid] (PMID 34085520)
- [Putrescine binds to TEMPO] inhibits the reaction [MPO protein results in increased degradation of Hydrogen Peroxide] (PMID 34085520)
- [trimethylenediamine binds to TEMPO] inhibits the reaction [MPO protein results in increased chemical synthesis of Hypochlorous Acid] (PMID 34085520)

Effects on cell and tissue processes:
- [Heparin results in decreased import across plasma membrane] results in decreased uptake of [Putrescine binds to TEMPO], in Aorta, Endothelial Cells, Cells, Cultured (PMID 34085520)
- [Heparin results in decreased import across plasma membrane] results in decreased uptake of [Spermine binds to TEMPO], in Aorta, Endothelial Cells, Cells, Cultured (PMID 34085520)
- [1,6-diaminohexane binds to TEMPO] inhibits the reaction [[MPO protein results in increased chemical synthesis of Hypochlorous Acid] which results in increased protein oxidation], in Aorta, Endothelial Cells, Cells, Cultured (PMID 34085520)
- [ethylenediamine binds to TEMPO] inhibits the reaction [[MPO protein results in increased chemical synthesis of Hypochlorous Acid] which results in increased protein oxidation], in Aorta, Endothelial Cells, Cells, Cultured (PMID 34085520)
- [Putrescine binds to TEMPO] inhibits the reaction [[MPO protein results in increased chemical synthesis of Hypochlorous Acid] which results in increased protein oxidation], in Aorta, Endothelial Cells, Cells, Cultured (PMID 34085520)
- [trimethylenediamine binds to TEMPO] inhibits the reaction [[MPO protein results in increased chemical synthesis of Hypochlorous Acid] which results in increased protein oxidation], in Aorta, Endothelial Cells, Cells, Cultured (PMID 34085520)
- [Cadaverine binds to TEMPO] inhibits the reaction [MPO protein results in increased reactive nitrogen species metabolic process], in Aorta, Endothelial Cells, Cells, Cultured (PMID 34085520)
- [Cadaverine binds to TEMPO] inhibits the reaction [[MPO protein results in increased reactive nitrogen species metabolic process] which results in increased abundance of 3-nitrotyrosine], in Aorta, Endothelial Cells, Cells, Cultured (PMID 34085520)
- [ethylenediamine binds to TEMPO] inhibits the reaction [MPO protein results in increased reactive nitrogen species metabolic process], in Aorta, Endothelial Cells, Cells, Cultured (PMID 34085520)
- [ethylenediamine binds to TEMPO] inhibits the reaction [[MPO protein results in increased reactive nitrogen species metabolic process] which results in increased abundance of 3-nitrotyrosine], in Aorta, Endothelial Cells, Cells, Cultured (PMID 34085520)
- [Putrescine binds to TEMPO] inhibits the reaction [MPO protein results in increased reactive nitrogen species metabolic process], in Aorta, Endothelial Cells, Cells, Cultured (PMID 34085520)
- [Putrescine binds to TEMPO] inhibits the reaction [[MPO protein results in increased reactive nitrogen species metabolic process] which results in increased abundance of 3-nitrotyrosine], in Aorta, Endothelial Cells, Cells, Cultured (PMID 34085520)
- [Spermine binds to TEMPO] inhibits the reaction [MPO protein results in increased reactive nitrogen species metabolic process], in Aorta, Endothelial Cells, Cells, Cultured (PMID 34085520)
- [Spermine binds to TEMPO] inhibits the reaction [[MPO protein results in increased reactive nitrogen species metabolic process] which results in increased abundance of 3-nitrotyrosine], in Aorta, Endothelial Cells, Cells, Cultured (PMID 34085520)
- [trimethylenediamine binds to TEMPO] inhibits the reaction [MPO protein results in increased reactive nitrogen species metabolic process], in Aorta, Endothelial Cells, Cells, Cultured (PMID 34085520)
- [trimethylenediamine binds to TEMPO] inhibits the reaction [[MPO protein results in increased reactive nitrogen species metabolic process] which results in increased abundance of 3-nitrotyrosine], in Aorta, Endothelial Cells, Cells, Cultured (PMID 34085520)
